CggR regulon
Bacillus amyloliquefaciens FZB42, RegPrecise 3

Biological process: Glycolysis
Effector: Fructose-1,6-diphosphate
Regulator family: SorC
Regulator locus tag: RBAM_031310
Regulog: CggR - Bacillales
Regulator type: Transcription factor
Regulation mode: repressor
Size: 6 genes in 1 operons
Method: comparative genomics reconstruction; positions are relative to the first gene's start codon

Regulated operons:
Operon cggR-gapA-pgk-tpiA-pgm-eno
  Site: TGGGACGTTTTTTGTCATAGCGGGACATTTTCTGTCC at -65 (score 8.6)
  cggR (RBAM_031310): Transcriptional regulator of central glycolytic gene, SorC family
  gapA (RBAM_031300): NAD-dependent glyceraldehyde-3-phosphate dehydrogenase (EC 1.2.1.12)
  pgk (RBAM_031290): Phosphoglycerate kinase (EC 2.7.2.3)
  tpiA (RBAM_031280): Triosephosphate isomerase (EC 5.3.1.1)
  pgm (RBAM_031270): 2,3-bisphosphoglycerate-independent phosphoglycerate mutase (EC 5.4.2.1)
  eno (RBAM_031260): Enolase (EC 4.2.1.11)
